Proposed Biosynthetic Pathway from Akuammicine to Alsmaphorazines
A Sequential Cycloaddition Strategy for the Synthesis of Alsmaphorazine B Traces a Path Through a Family of Alstonia Alkaloids. Allen Y. Hong, et al. Tetrahedron. 2017 Jul 20;73(29):4160-4171. PMC5603193, S10
